Relations of Homo sapiens MMP9 in Comparative Toxicogenomics Database, through Pathway Commons (part 2 of 2)
Pathway Commons computed the links between genes from records about chemicals. Many just mean that two genes share a chemical or a treatment in the cited papers.

MMP9 is affected by 2-methoxy-1,4-naphthoquinone [PMID 24291160]; 2-palmitoylglycerol [PMID 37199045]; 2-trans,6-trans,10-trans-geranylgeranyl diphosphate [PMID 15728660]; 27-Hydroxycholesterol [PMID 24802026]; 3,3',4,4',5-pentachlorobiphenyl [PMID 21703328, 27663891]; 3,3',5,5'-tetrabromobisphenol A [PMID 16678281, 20728951, 30766661]; 3,3',5,5'-tetraiodothyroacetic acid [PMID 35151786]; 3,3'-diindolylmethane [PMID 25794856, 28844962]; 3-methyladenine [PMID 24145604, 32043704, 36336208]; 4,4'-sulfonyldiphenol [PMID 28806546, 30951980, 34174261]; 4-Aminobenzamide [PMID 21310942]; 4-hydroxy-17beta-estradiol [PMID 31364906]; 4-hydroxyhexenal [PMID 28760545]; 4-hydroxynon-2-enal; 4-hydroxyphenyl retinamide [PMID 16230421, 16407847]; 5-aza-2'-deoxycytidine [PMID 21167264, 29320940]; 5-azacytidine; 5-fluorouracil [PMID 15205334, 26310874]; 6-chloro-2,3,4,9-tetrahydro-1H-carbazole-1-carboxamide [PMID 24145604]; 7,9-dihydro-1H-purine-2,6,8(3H)-trione [PMID 36850003]; 7-ketocholesterol [PMID 24895526]; 7alpha-hydroxycholesterol [PMID 24802026]; AH23848 [PMID 30269738]; AICA ribonucleotide [PMID 20590612]; ATP [PMID 36847822].
MMP9 is affected by Altertoxin II [PMID 35405071]; Aluminum [PMID 32437896]; Arsenic [PMID 18539681, 23232971, 25273566, 26637202, 26721309, 31372863]; Arsenic Trioxide [PMID 15949266, 15962302, 16624393, 16648906, 19128835, 19236750 and 17 more]; BAPTA [PMID 19371603]; BAY11-7085 [PMID 16606632, 25200491]; BKM120 [PMID 36139627]; Butylbenzyl phthalate [PMID 31212022]; CEDRELONE [PMID 31857088]; CGS-21680 [PMID 16783407]; Ca ++ [PMID 22314268]; Carbon [PMID 26880698]; Chitosamine [PMID 17498959, 19375915]; Cinnamyl anthranilate [PMID 22952646]; Cirsimarin [PMID 35710092]; Delta(9)-tetrahydrocannabinol [PMID 16330497, 29805589, 37567336]; Destruxin B [PMID 22465936]; Diallyl sulfide [PMID 21695758]; Dictamnine [PMID 34861243]; Docetaxel [PMID 12576464, 30041514]; EC 3.1.1.4 (phospholipase A2) inhibitor [PMID 19765281]; EC 3.4.15.1 (peptidyl-dipeptidase A) inhibitor [PMID 21697605]; Evodiamine [PMID 15710601]; Flavonoids analog [PMID 18035473, 24036141]; GW 501516 [PMID 23737761].
MMP9 is affected by GW 9662 [PMID 17007354, 17055343, 21454668, 28416457]; Genipin [PMID 29630948]; Geraniin [PMID 27097871]; Glucosamine [PMID 17498959, 19375915]; Glucose [PMID 17309078, 19505525, 24064760, 26179980, 28478229, 31655124 and 1 more]; Goe 6976 [PMID 19804834, 20152819, 21354279]; Gold [PMID 27634460]; ICI 118551 [PMID 20424515]; Isoliensinine [PMID 26389520]; JTE-013 [PMID 26518876]; L-ascorbic acid [PMID 29992683]; LY294002 [PMID 17560598, 18424783, 19393235, 19401153, 19447859, 19956873 and 17 more]; Lactic Acid [PMID 36336208]; Magnolol [PMID 31714653]; Methanandamide [PMID 16330497]; Monobutylphthalate [PMID 30398665]; N(alpha)-methyl-L-tryptophan [PMID 22595364, 31054353]; N,N,N',N'-tetrakis(2-pyridylmethyl)ethylenediamine [PMID 17015178]; N-[2-(4-bromocinnamylamino)ethyl]isoquinoline-5-sulfonamide [PMID 24929186]; N-acetyl-L-cysteine [PMID 12684028, 15451797, 15962302, 16251475, 17015178, 18930813 and 7 more]; N-benzyloxycarbonyl-L-leucyl-L-leucyl-L-leucinal [PMID 15728660, 20696233, 24613819]; N-tosyl-L-phenylalanyl chloromethyl ketone [PMID 22033475]; NS-398 [PMID 11981761, 16330497, 19804834]; Neferine [PMID 31207222]; Nicotine [PMID 14569062, 20061081, 32423882].
MMP9 is affected by Nonidet P-40 [PMID 26552463]; Nonylphenol [PMID 25690688]; O-(chloroacetylcarbamoyl)fumagillol [PMID 12576464]; Ophiopogonin D [PMID 32818624]; PP2 [PMID 15831558, 27087131]; PhIP [PMID 20951759, 22307971]; Resveratrol [PMID 14627504, 14661062, 15688415, 16304905, 16317118, 16321402 and 40 more]; Rosiglitazone [PMID 20021931, 21454668]; S3I-201 [PMID 25476160]; SB 203580 [PMID 9647221, 10620750, 10998351, 11012613, 14685156, 14984747 and 39 more]; SB-202190 [PMID 10998351, 15249425, 15504454, 16046226, 19447859, 19765281 and 1 more]; SR11302 [PMID 24929186, 27829220]; Salinomycin [PMID 28395993]; Schizandrin A [PMID 32057180]; Selenium [PMID 17390030]; Shikonin [PMID 37268198]; Solithromycin [PMID 23359665]; Tanshinone I [PMID 24929186, 32886829]; Tiron [PMID 19371603]; Triptolide [PMID 25200491]; Tungsten carbide [PMID 18078969]; U0126 [PMID 10998351, 12745093, 14592955, 15504454, 18424783, 19393235 and 12 more]; Ursonic acid [PMID 31790661]; VX-745 [PMID 28629242]; Y-27632 [PMID 15728660, 30910523].
MMP9 is affected by Zinc deficiency [PMID 16606632, 18316168]; [6]-Shogaol [PMID 23899529, 36341865]; abacavir [PMID 19891054]; acetaldehyde [PMID 19110045]; acetylsalicylic acid [PMID 11981761, 15928584, 18971601, 19462226, 19880272, 20137092]; acrolein [PMID 15531749, 17950725, 18006877, 19371603, 28947239]; actinomycin D [PMID 24956101]; aflatoxin B1 [PMID 27153756, 34396909]; all-trans-retinoic acid [PMID 16914095, 20530235, 21924320]; allopurinol [PMID 19371603]; alloxanthine [PMID 19371603]; allyl isothiocyanate [PMID 37318315]; alpha-mangostin [PMID 28722351]; alpha-naphthoflavone [PMID 23462309, 31364906]; alternariol [PMID 35405071]; aluminium oxide [PMID 16488289]; amitrole [PMID 24964743]; anagliptin [PMID 31586451]; anandamide [PMID 16330497]; andrographolide [PMID 35917943]; anethole [PMID 21212515]; angiotensin receptor antagonist [PMID 21697605]; anthra[1,9-cd]pyrazol-6(2H)-one [PMID 19447859, 20152819, 21354279, 22033475, 22705379, 22926441 and 9 more]; antroquinonol [PMID 25656647]; apigenin [PMID 22634262].
MMP9 is affected by apocynin [PMID 26514923]; arachidonic acid [PMID 16185265]; aristolochic acids [PMID 21453692]; arsenite(3-) [PMID 12488483, 18296743, 22011395, 23974009, 31646340]; artenimol [PMID 20152819]; artesunate [PMID 30551460]; asbestos [PMID 10660835]; atorvastatin [PMID 15728660, 26614570]; atrazine [PMID 34435054]; baicalein [PMID 19804834, 21803068]; beclomethasone [PMID 10452757, 10455257]; benazepril [PMID 20981132]; benomyl [PMID 25530041]; benzene [PMID 19162166, 31154059]; benzo[a]pyrene [PMID 15922868, 19022365, 20106945, 20713471, 21467743, 22209252 and 9 more]; benzofurans [PMID 30696844]; benzyl acetate [PMID 22952646]; berberine [PMID 33325633]; beta-hexachlorocyclohexane [PMID 12948864]; beta-naphthoflavone [PMID 32151702, 32858204]; biochanin A [PMID 16598420]; biphenyl-2-ol; bis(2-chloroethyl) sulfide [PMID 12481301, 16489579, 18809459, 18955075, 21939433, 25275893 and 2 more]; bis(2-ethylhexyl) phthalate [PMID 19956873, 20920545, 30944277]; bisdemethoxycurcumin [PMID 18495463, 35735092].
MMP9 is affected by bisphenol A [PMID 18585891, 19956873, 24997338, 25312822, 25534675, 25690688 and 22 more]; bitertanol; bortezomib [PMID 20696233, 24333736]; bufalin [PMID 21922632, 23949904]; butanal [PMID 26079696]; butane-2,3-dione [PMID 31381966]; butein [PMID 20696233, 35130734]; cadmium atom [PMID 20049202, 22626610, 22884995, 26514923, 31154059, 31468104 and 7 more]; cadmium dichloride [PMID 25502771, 26238599, 27510461, 28527916, 28830677, 29179951]; calcitriol [PMID 19748465, 26485663]; camptothecin [PMID 30720231]; cannabidiol [PMID 31250491, 34575494, 37567336]; cannabinoid [PMID 31250491]; cantharidin [PMID 31945315]; capillarisin [PMID 24333736]; capsaicin [PMID 21310942, 21462327, 22230393]; carbamazepine [PMID 25979313]; carbendazim [PMID 25530041]; carvedilol [PMID 16574429, 17964422]; carvone [PMID 37059214]; celecoxib [PMID 16463383]; ceric oxide [PMID 23726862]; chalcones [PMID 23562496]; chelerythrine [PMID 15831558]; chitin [PMID 30041514].
MMP9 is affected by chitosan [PMID 36706893]; chloroquine [PMID 24145604, 24273604, 30551460]; chlorothalonil [PMID 32289622]; chlorpromazine [PMID 25200491]; chromium(6+) [PMID 23518002, 25448439]; chrysin [PMID 30016632]; cisplatin [PMID 20705681, 21618587, 21789004, 30396169]; clofibrate [PMID 16860414]; cobalt atom [PMID 18078969]; cocaine [PMID 18000554]; cordycepin [PMID 30269738, 35186504, 35732609, 36299321]; cortisol [PMID 18722610]; coumarin [PMID 32578917]; crocidolite asbestos [PMID 16574944, 16966607]; crotonaldehyde [PMID 28947239]; curcumin [PMID 16219905, 16243823, 17291458, 17440100, 17640567, 17996675 and 13 more]; cycloprothrin; cyclosporin A [PMID 27989131]; cyhalothrin; cysteamine [PMID 22532830]; cytochalasin D [PMID 17560598]; deguelin [PMID 17015749, 25322282, 26884827]; demethoxycurcumin [PMID 18495463]; desferrioxamine B [PMID 35690295]; desipramine [PMID 18986328].
MMP9 is affected by dexamethasone [PMID 10455257, 11012613, 20002897, 23210436, 24722316, 25047013 and 1 more]; diallyl disulfide [PMID 20600798, 21695758]; diallyl trisulfide [PMID 21695758, 23430952, 24084732, 25927362, 27566995, 28741790 and 1 more]; dibenziodolium [PMID 19804834, 26514923, 30766661]; dichlorine [PMID 35065218]; dichloromethane [PMID 34280354]; dicoumarol [PMID 17669387]; dieckol [PMID 31291034, 33164846]; diisononyl phthalate [PMID 31154059]; dimethyl sulfoxide [PMID 35366062]; dimethylarsinic acid [PMID 32474354]; dimethylarsinous acid [PMID 23876855]; diosgenin [PMID 16331273]; dioxygen [PMID 18468597, 18674879, 22436003, 23270704, 24273604, 26082309 and 8 more]; disulfiram [PMID 18047805]; docosahexaenoic acid [PMID 23288142]; doramapimod [PMID 28629242]; doxorubicin [PMID 15033991, 15205334, 15870702, 19357873, 19801496, 29803840 and 4 more]; doxycycline [PMID 17498959, 19375915]; ellagic acid [PMID 35179410]; embelin [PMID 24694877]; emetine [PMID 26332055]; endosulfan [PMID 29391264, 32044604]; entinostat [PMID 20421217, 27188386]; erlotinib hydrochloride [PMID 29274334].
MMP9 is affected by ethanol [PMID 17603938, 17887948, 23155471, 29769550, 30063756, 30319688 and 1 more]; eugenol [PMID 30518369]; everolimus [PMID 30910523]; fenbendazole [PMID 35569513]; fenofibrate [PMID 19880272, 21075133, 25545733]; fexofenadine [PMID 15663564]; fingolimod hydrochloride [PMID 25980589]; fisetin [PMID 22931364, 31606474]; flucythrinate; flurbiprofen [PMID 19501039]; fluvalinate; fluvastatin [PMID 24964743]; folic acid [PMID 21349824]; fructose [PMID 31655124]; fucoidan [PMID 24333868]; fulvestrant [PMID 19956873, 25534675, 25690688, 28390675, 28844962, 31646340]; galaxolide [PMID 34687775]; gallic acid [PMID 16304905, 22387266, 27087131, 27634460]; garcinol [PMID 27481098]; gefitinib [PMID 23127547, 27087131, 35317323]; gemcitabine [PMID 12738744]; genistein [PMID 15256057, 15754008, 16598420]; gingerol [PMID 17683926]; glutathione [PMID 15147517, 17015178, 17640567]; glycitein [PMID 20188714].
MMP9 is affected by gold molecular entity [PMID 30096344]; guggulsterone [PMID 15322087]; heparin [PMID 10958381]; hesperidin [PMID 19110045, 20138977]; hexachlorobenzene [PMID 15159207, 23462309]; hexanal [PMID 28947239]; hinokiflavone [PMID 29635122, 30575109]; homocysteine [PMID 16251475]; hydrogen peroxide [PMID 15531749, 26339600, 26514923, 26846883, 30231594, 31586451 and 3 more]; hydroquinone [PMID 17669387, 26807887, 27515134, 33771647, 33932074]; hydroxamic acid [PMID 27163855]; hydroxysafflor yellow A [PMID 32705535]; hydroxytyrosol [PMID 22595400]; ibuprofen [PMID 16340751]; idelalisib [PMID 34978009]; immunosuppressive agent [PMID 19652986]; indole-3-methanol [PMID 15811958]; indometacin [PMID 11719597]; irigenin [PMID 34600870]; irinotecan [PMID 15956246, 36191607]; isoliquiritigenin [PMID 25094029]; isoprenaline [PMID 16574429, 18594475, 24929186, 35608392]; isoquercitrin [PMID 18715546]; isotretinoin [PMID 16185265]; juglone [PMID 29992683].
MMP9 is affected by kaempferol [PMID 34156145]; letrozole [PMID 24068038]; linalool [PMID 26703569]; linoleic acid [PMID 23288142]; lipopolysaccharide [PMID 14662518, 14997032, 15557194, 16683234, 17038636, 18557954 and 24 more]; lithocholic acid [PMID 21224350]; loliolide [PMID 30231594, 36707041]; lonafarnib [PMID 15090542]; lovastatin [PMID 19360310]; luteolin [PMID 10556937, 15135307, 25448439, 30133131]; lysophosphatidic acid [PMID 23127547]; mangiferin [PMID 22465218, 23707762]; matrix metalloproteinase inhibitor [PMID 19765281]; medroxyprogesterone acetate [PMID 20843944]; melatonin [PMID 33507000]; melittin [PMID 19969058, 20082219, 22926441]; menadione [PMID 31238027]; metformin [PMID 20590612, 22246099]; methamphetamine [PMID 21425912]; methotrexate [PMID 17696278, 23146660, 29935243]; methyl caffeate [PMID 25481497]; methylarsonous acid [PMID 22015448]; methylglyoxal [PMID 28760545]; metoprolol [PMID 20424515]; mevalonic acid [PMID 15728660].
MMP9 is affected by mifepristone [PMID 18722610, 24722316]; miquelianin [PMID 24929186]; mitomycin C [PMID 20002897]; mono(2-ethylhexyl) phthalate [PMID 28390675, 28416457, 30398665, 33631300]; monobenzyl phthalate [PMID 30398665]; morusin [PMID 25476160]; moxifloxacin [PMID 24890593]; myricetin [PMID 19804834]; naringin [PMID 25866363, 26721195]; nickel atom [PMID 21401309, 24840272, 25583101]; nickel dichloride [PMID 21473897, 26962057, 30016632]; nickel sulfate [PMID 15020194, 18651567]; niclosamide [PMID 29480568, 30143678]; nicotinamide [PMID 24145604, 24962570]; nifedipine [PMID 18204791]; nimesulide [PMID 21176579]; nitrites [PMID 26614570]; nitroglycerin [PMID 12084592]; ochratoxin A [PMID 28710020, 32617660, 37162024]; oleanolic acid [PMID 36191607]; oleuropein [PMID 22595400]; oridonin [PMID 31594861]; osthole [PMID 22503731]; ouabain [PMID 28795476, 33760381]; oxidopamine [PMID 19962414].
MMP9 is affected by ozone [PMID 12763055, 18007984, 26035830, 26731380, 27206323, 28412860]; p-cresol [PMID 30910523]; paclitaxel [PMID 20705681]; palmatine; paracetamol [PMID 19784758, 26690555]; paraquat [PMID 17215068, 18630695, 21468558, 22230393, 23603004, 25233898 and 2 more]; parthenolide [PMID 20093109]; perfluorooctane-1-sulfonic acid [PMID 32219433, 32790152]; perfluorooctanoic acid [PMID 21075133, 24960061, 29753068, 36849026]; phenethyl isothiocyanate [PMID 23724058]; phenylarsine oxide [PMID 10569804]; phenylephrine [PMID 16574429]; phorbol 13-acetate 12-myristate [PMID 9848099, 10455257, 10569804, 12745093, 12781867, 14515793 and 52 more]; pioglitazone [PMID 16860414, 17055343, 30031879]; piperine [PMID 15531295, 21354279]; pipoxolan [PMID 25899827]; platycodin D [PMID 23867902]; plumbagin [PMID 36336213]; polyphenol [PMID 31995279]; probucol [PMID 17964422]; progesterone [PMID 17404688, 20226447, 21770760, 22219637, 26604029]; propranolol [PMID 16574429, 20424515, 21042766, 24929186, 30130526]; prostaglandin E2 [PMID 16330497, 19880272, 25094029]; prostaglandin F2alpha [PMID 11719597]; protein kinase inhibitor [PMID 27807932].
MMP9 is affected by protein synthesis inhibitor [PMID 30041514]; pterostilbene [PMID 19447859, 19617202, 20152895]; pyrazoles [PMID 12534346]; pyrimidines [PMID 12534346]; pyrrolidine dithiocarbamate [PMID 16340751, 22033475, 23566884]; quercetin [PMID 10556937, 12589822, 14593496, 15135307, 16304905, 18628248 and 12 more]; quinpirole [PMID 27920206]; raloxifene hydrochloride [PMID 17582780]; reactive oxygen species [PMID 17237268, 19804834]; rebaudioside A [PMID 31655124]; regorafenib [PMID 30801954]; reparixin [PMID 15652230]; rigosertib [PMID 22351695]; rolipram [PMID 37020384]; roxarsone [PMID 22952646]; sanguinarine [PMID 19063874]; scoparone [PMID 37449671]; selumetinib [PMID 31790661]; senecionine [PMID 35357534]; sevoflurane [PMID 35953652]; sildenafil citrate [PMID 26614570]; silibinin [PMID 21969006]; silicon dioxide [PMID 21602193, 22931364, 29216763, 32316988]; silver molecular entity [PMID 30096344]; simvastatin [PMID 15107580, 15210533, 15537504, 15728660, 16414398, 17038636 and 9 more].
MMP9 is affected by sirolimus [PMID 36640941]; sodium arsenite [PMID 8971075, 9288946, 15504454, 16014739, 18572023, 19524636 and 19 more]; sodium dichromate [PMID 17685462]; solasodine [PMID 28283413]; sotorasib [PMID 36139627]; sphingosine 1-phosphate [PMID 25980589, 26518876]; staurosporine [PMID 16251475]; steviol [PMID 31655124]; stevioside [PMID 31655124]; streptozocin; succimer [PMID 26378955]; sulfasalazine [PMID 12745093]; tamoxifen [PMID 14645110, 14699072, 17555576, 19393235, 30153467, 32530119]; tanespimycin [PMID 21401309]; taurocholic acid [PMID 26518876]; taurodeoxycholic acid [PMID 14762791]; tebuconazole [PMID 26852204]; temozolomide [PMID 22530672]; tephrosin [PMID 18841906]; terbinafine [PMID 17172416]; tert-butyl hydroperoxide [PMID 35690295]; tetracaine [PMID 37806380]; thalidomide [PMID 15863203]; thymoquinone [PMID 27060453, 32112862]; titanium atom [PMID 14661256].
MMP9 is affected by titanium dioxide [PMID 19695317, 23557971, 23726862]; toluene 2,4-diisocyanate [PMID 12534559]; tomatidine [PMID 23566884, 31545954]; trametinib [PMID 36139627]; triadimefon [PMID 26238599]; tricetin [PMID 27860196, 28731287]; trichloroethene [PMID 34233590]; trichostatin A [PMID 26509796]; triclosan [PMID 26604029, 28844962]; troglitazone [PMID 18155510]; tyrphostin AG 1478 [PMID 15504454, 18006877, 23462309, 25312822, 26514923]; ubiquinone-0 [PMID 36847822]; ursolic acid [PMID 21539908, 36191607]; valproic acid [PMID 17963808, 23179753, 23527032, 25979313, 29154799]; varespladib methyl [PMID 19765281]; vorinostat [PMID 16377638, 19509267, 20421217, 26238599, 27163855]; wogonin [PMID 21295103]; wortmannin [PMID 22033475, 23288142, 24333868]; xanthohumol [PMID 23562496]; zafirlukast [PMID 31816286]; zerumbone [PMID 16007145, 28987329]; zinc oxide [PMID 23726862]; zinc protoporphyrin [PMID 27829220]; zinc sulfate [PMID 16606632].
MMP9 is in a complex with BRD4; EP300; JUN; PARP1; RELA; STAT3.